Pathway figure: Analysis of bulk RNAseq data
Paper: Two distinct subpopulations of human stem-like memory T cells exhibit complementary roles in self-renewal and clonal longevity. Danai Koftori, et al. PLoS Biol. 2025 Jun;23(6). PMC12251145, F3
Candidate Homo sapiens genes, from OCR of the figure and alias matching: WAS, THEMIS, CDA, TH

Caption: CD8+ TN, CD95int TSCM, CD95hi TSCM, TCM, TEM and TEMRA populations were sorted. Cells were either unstimulated or stimulated with αCD3αCD28. RNA was extracted and sequenced. (A) PCA representation of the most variable genes showed that, for unstimulated cells, CD95int TSCM clustered near TN, whereas CD95hi TSCM clustered with TCM. Upon stimulation these four populations separated with both TSCM subpopulations distinct from each other and from TN and TCM cells. (B) Gene set enrichment analysis of genes differentially expressed between unstimulated CD95int TSCM and unstimulated CD95hi TSCM found, transcriptionally CD95int TSCM were closer to naïve CD4 and CD8+ T cells while CD95hi TSCM were correspondingly closer to various memory populations (i.e., genes that were down in naïve v memory CD4, naïve v effector memory CD4 and naïve v PD1 hi CD8 were also down in CD95int TSCM). (C) The same analysis for of genes differentially expressed between stimulated CD95int TSCM and stimulated CD95hi TSCM was harder to interpret. The only T cell pathway (GSE21360, PRIMARY VS QUATERNARY MEMORY CD8 TCELL UP) implies that genes upregulated in CD95hi TSCM are enriched in genes upregulated in memory CD8 T cells following multiple antigen challenge whereas genes upregulated in CD95int TSCM are associated with memory CD8+ T cells following primary antigen challenge
